A drug

Properties
Component: Cyanocobalamin, Lamb's gastric mucosa extract

Efficacy
Digestant

This drug is Cyanocobalamin and lamb's gastric mucosa extract.
KEGG drug D08824
Also called: Gastropylore (TN)

Cross-references
PubChem: 96025507
